EC 4.2.3.10: (-)-endo-fenchol synthase (BRENDA)
Reaction: geranyl diphosphate + H2O = (-)-endo-fenchol + diphosphate
Class: Lyases > Carbon-oxygen lyases > Acting on phosphates
Synonyms: (-)-endo-fenchol cyclase, cyclase, (-)-endo-fenchol, EC 4.6.1.8, FENS, geranyl pyrophosphate:(-)-endo-fenchol cyclase
MetaCyc pathways: fenchol biosynthesis I; fenchol biosynthesis II; fenchone biosynthesis; methylbutenol biosynthesis
KEGG pathways: Biosynthesis of secondary metabolites; Monoterpenoid biosynthesis

Protein:
- Anethum foeniculum [Rajaonarivony 1992, Miyazaki 1990]
- M. var. vulgare; Anethum foeniculum [Croteau 1989, Croteau 1988]
- FENS (T1RR72); Lavandula viridis [Benabdelkader 2015]
- FENS (T1RRR9); Lavandula pedunculata [Benabdelkader 2015]

Reaction and mechanism:
- geranyl diphosphate + H2O = (-)-endo-fenchol + diphosphate ((3R)-linalyl diphosphate is an intermediate in the reaction); Anethum foeniculum [Croteau 1989, Croteau 1988]
- geranyl diphosphate + H2O = (-)-endo-fenchol + diphosphate (reaction mechanism); Anethum foeniculum [Croteau 1989, Croteau 1988]

Natural substrates and products:
- monoterpene biosynthesis; Anethum foeniculum [Rajaonarivony 1992]
- geranyl diphosphate -> (-)-endo-fenchol + diphosphate; Anethum foeniculum [Croteau 1989]
- geranyl diphosphate -> (-)-endo-fenchol + diphosphate (biosynthesis of monoterpenes); Anethum foeniculum [Miyazaki 1990]

Substrates and products:
- no substrate: geranylgeranyl diphosphate; Lavandula viridis, Lavandula pedunculata [Benabdelkader 2015]
- 2,3-cyclopropylgeranyl diphosphate -> ? (at 53% of the rate of conversion of geranyl diphosphate, formation of ether-soluble products); Anethum foeniculum [Croteau 1989]
- 6,7-dihydrogeranyl diphosphate -> ? (at 35% of the rate of conversion of geranyl diphosphate, formation of ether-soluble products); Anethum foeniculum [Croteau 1989]
- dimethylallyl diphosphate -> dimethylallyl alcohol + diphosphate (at the same rate as the cyclization of geranyl diphosphate); Anethum foeniculum [Croteau 1989]
- farnesyl diphosphate -> ? (at 25% of the rate of conversion of geranyl diphosphate, formation of ether-soluble products); Anethum foeniculum [Croteau 1989]
- geranyl diphosphate + H2O -> alpha-fenchol + diphosphate (product: products are 72% alpha-fenchol, 8.7% alpha-pinene, 14.1% limonene, 2.3% alpha-terpinolene); Lavandula pedunculata [Benabdelkader 2015]
- geranyl diphosphate + H2O -> alpha-fenchol + diphosphate (product: products are 72% alpha-fenchol, 9.3% alpha-pinene, 13.8% limonene, 2.5% alpha-terpinolene); Lavandula viridis [Benabdelkader 2015]
- geranyl diphosphate -> (-)-endo-fenchol + diphosphate; Anethum foeniculum [Miyazaki 1990]
- geranyl diphosphate -> (-)-endo-fenchol + diphosphate ((3R)-linalyl diphosphate is an intermediate in the reaction); Anethum foeniculum [Croteau 1989, Croteau 1988]
- geranyl diphosphate -> (-)-endo-fenchol + diphosphate (mechanism of the isomerization-cyclization reaction); Anethum foeniculum [Croteau 1989, Croteau 1988]
- geranyl diphosphate -> (-)-endo-fenchol + diphosphate (stereochemistry, syn-isomerization of substrate to (3R)-linalyl diphosphate and cyclization of the latter via the anti-endo-conformer); Anethum foeniculum [Croteau 1988]

Metals and ions:
- metal ion-dependent; Anethum foeniculum [Rajaonarivony 1992]
- Mn2+ (Mn2+-dependent); Anethum foeniculum [Croteau 1988]
- Mn2+ (Mn2+-dependent formation of ether-soluble products from 6,7-dihydrogeranyl diphosphate); Anethum foeniculum [Croteau 1989]

Inhibitors (-):
- not inhibited by N-acetylsuccinimide, up to 5 mM; Anethum foeniculum [Miyazaki 1990]
- synergistic effect of sulfonium analog inorganic diphosphate combinations in the inhibition of fenchol cyclase; Anethum foeniculum [Croteau 1989]
- 2,3-cyclopropylgeranyl diphosphate (competitive inhibitor); Anethum foeniculum [Croteau 1989]
- 2-Fluorogeranyl diphosphate (effective competitive inhibitor); Anethum foeniculum [Croteau 1989]
- 2-fluorolinalyl diphosphate (effective competitive inhibitor); Anethum foeniculum [Croteau 1989]
- 6,7-dihydrogeranyl diphosphate (competitive inhibitor); Anethum foeniculum [Croteau 1989]
- diethyl dicarbonate (inhibition is reversed by hydroxylamine); Anethum foeniculum [Rajaonarivony 1992]

Ki:
- 0.01 mM for 2-Fluorogeranyl diphosphate (pH 6.5, 30°C); Anethum foeniculum [Croteau 1989]
- 0.013 mM for 2-fluorolinalyl diphosphate (pH 6.5, 30°C); Anethum foeniculum [Croteau 1989]
- 0.035 mM for 2,3-cyclopropylgeranyl diphosphate (pH 6.5, 30°C); Anethum foeniculum [Croteau 1989]
- 0.04 mM for 6,7-dihydrogeranyl diphosphate (pH 6.5, 30°C); Anethum foeniculum [Croteau 1989]

KM:
- 0.006 mM for geranyl diphosphate; Anethum foeniculum [Croteau 1989]
- 0.02 mM for 2,3-cyclopropylgeranyl diphosphate (pH 6.5, 30°C); Anethum foeniculum [Croteau 1989]
- 0.025 mM for 6,7-dihydrogeranyl diphosphate (pH 6.5, 30°C); Anethum foeniculum [Croteau 1989]

Localisation:
- chloroplast (sequence contains a chloroplast targeting signal of about 50 amino acids); Lavandula viridis, Lavandula pedunculata [Benabdelkader 2015]

Source tissue:
- fruit (schizocarps); Anethum foeniculum [Croteau 1988]
- leaf; Anethum foeniculum [Miyazaki 1990]
- leaf (young emerging leaves from 30-day-old plants); Anethum foeniculum [Croteau 1989]

Subunits:
- x * 45000, SDS-PAGE; Lavandula viridis, Lavandula pedunculata [Benabdelkader 2015]

Molecular weight:
- 45000 Da (x * 45000, SDS-PAGE); Lavandula viridis, Lavandula pedunculata [Benabdelkader 2015]

pH optimum:
- 6.5 (assay at); Anethum foeniculum [Croteau 1989]

Temperature optimum:
- 30 °C (assay at); Anethum foeniculum [Croteau 1989, Croteau 1988, Miyazaki 1990]

Thermal stability:
- no significant difference in the kinetics of inactivation up to 50°C of free and immobilized enzyme; Anethum foeniculum [Miyazaki 1990]

Stability:
- immobilized enzyme form is markedly more stable than the free form; Anethum foeniculum [Miyazaki 1990]

Storage:
- 4°C, immobilized enzyme on CH-activated Sepharose, 1 month, retains over 30% of the original activity, the activity of the free enzyme is negligible; Anethum foeniculum [Miyazaki 1990]
- 4°C, immobilized enzyme on CH-activated Sepharose, in presence of 1 mM sodium diphosphate as substrate analog, 1 month, retains over 60% of the original activity; Anethum foeniculum [Miyazaki 1990]

Cloning:
- expression in Escherichi coli; Lavandula viridis, Lavandula pedunculata [Benabdelkader 2015]

Purification:
- partial; Anethum foeniculum [Croteau 1988, Miyazaki 1990]

Names used:
- FENS; Lavandula viridis, Lavandula pedunculata [Benabdelkader 2015]

References:
[Rajaonarivony 1992] Rajaonarivony, J.I.M.; Gershenzon, J.; Miyazaki, J.; Croteau, R. Evidence for an essential histidine residue in 4S-limonene synthase and other terpene cyclases (1992), Arch. Biochem. Biophys., 299, 77-82.
[Croteau 1989] Croteau, R.; Miyazaki, J.H.; Wheeler, C.J. Monoterpene biosynthesis: mechanistic evaluation of the geranyl pyrophosphate:(-)-endo-fenchol cyclase from fennel (Foeniculum vulgare) (1989), Arch. Biochem. Biophys., 269, 507-516.
[Croteau 1988] Croteau, R.; Satterwhite, D.M.; Wheeler, C.J.; Felton, N.M. Biosynthesis of monoterpenes. Stereochemistry of the enzymatic cyclization of geranyl pyrophosphate to (-)-endo-fenchol (1988), J. Biol. Chem., 263, 15449-15453.
[Miyazaki 1990] Miyazaki, J.H.; Croteau, R. Immobilization of cyclase enzymes for the production of monoterpenes and sesquiterpenes (1990), Enzyme Microb. Technol., 12, 841-845.
[Benabdelkader 2015] Benabdelkader, T.; Guitton, Y.; Pasquier, B.; Magnard, J.L.; Jullien, F.; Kameli, A.; Legendre, L. Functional characterization of terpene synthases and chemotypic variation in three lavender species of section Stoechas (2015), Physiol. Plant., 153, 43-57.